Curated chemical-gene interactions, Comparative Toxicogenomics Database
Organism: Gallus gallus

Interactions in context:
- the compound binds to and affects the activity of AR protein (PMID 33049310)
- the compound binds to and results in increased activity of ESR1 protein (PMID 33049310)

Compound: pronamide (MeSH C001059)
